Reaction: Fe(III)hydoxamate, unloaded [side 1] = Fe(III)hydoxamate, unloaded [side 2]
Mass and charge balanced. Transport between compartments.
Compounds:
- Fe(III)hydoxamate, unloaded (MNXM90823; biggM:fe3hox_un), C9H23N3O6, charge 0, SMILES CCC(O)NOOC(CC)NOOC(CC)NO

The same reaction in each source database:
- BiGG: Fe(III)hydoxamate, unloaded [model boundary] = Fe(III)hydoxamate, unloaded [extracellular]

Names: Fe(III)hydoxamate, unloaded exchange

Source identifiers: BiGG EX_fe3hox_un_e
MetaNetX MNXR142962
